Adenine Nucleotides
Homo sapiens, Comparative Toxicogenomics Database, MeSH D000227

Adenine Nucleotides binds to protein:
- ALOX5 (PMID 7577949)

Interactions in context:
- AIFM1 protein promotes the reaction [arsenic acid results in decreased reduction of Adenine Nucleotides] (PMID 15316071)
- AIFM1 protein promotes the reaction [Nitroprusside results in decreased reduction of Adenine Nucleotides] (PMID 15316071)
- AIFM1 protein promotes the reaction [Paraquat results in decreased reduction of Adenine Nucleotides] (PMID 15316071)
- AIFM1 protein promotes the reaction [S-Nitroso-N-Acetylpenicillamine results in decreased reduction of Adenine Nucleotides] (PMID 15316071)

Effects on cell and tissue processes:
- [[Pyruvaldehyde co-treated with Liraglutide] affects cellular metabolic process] which results in increased abundance of Adenine Nucleotides, in Neural Stem Cells, Cell Line, Tumor (PMID 35985417)
